peramine biosynthetic gene cluster (FunBGCs FBGC00363)

Organism: Epichloe festucae Fl1
Core enzymes: NRPS

Genes, in cluster order
- perA (BAE06845.2; 2773 aa, +): nonribosomal peptide synthetase PerA

References: PMID 16091042, doi:10.1111/j.1365-2958.2005.04747.x